A model of the function of PI3K signaling in invadopodia formation and cell invasion
Phosphoinositide 3-kinase signaling pathway mediated by p110α regulates invadopodia formation. Hideki Yamaguchi, et al. J Cell Biol. 2011 Jun 27;193(7):1275-1288. PMC3216328, Figure 8

A model of the function of PI3K signaling in invadopodia formation and cell invasion. p110α that is activated downstream of growth factor receptors produces the signaling lipid PI(3,4,5)P3 to regulate invadopodia formation and cancer cell invasion. PI(3,4)P2 that is generated via dephosphorylation of PI(3,4,5)P3 by synaptojanin-2 (SJ2) may regulate invadopodia formation through the Tks5/N-WASP axis in parallel with PI(3,4,5)P3. PDK1 and Akt are activated by both PI(3,4,5)P3 and PI(3,4)P2 and act as mediators of the PI3K signaling pathway for invadopodia formation.

Possible Homo sapiens genes, matched automatically to the figure's text: PDK1, WASL, PI3, AKT2, AKT3, AKT1
